Curated chemical-gene interactions, Comparative Toxicogenomics Database
Organism: Danio rerio

The compound results in increased expression of mRNA:
- bpifcl, myd88, nkap, tnfa, traf6 (PMID 37027337)

The compound results in decreased activity of protein:
- cat (PMID 37027337)

The compound results in decreased expression of mRNA:
- lipca (PMID 37027337)

The compound results in increased expression of protein:
- tnfa (PMID 37027337)

Effects on cell and tissue processes:
- the compound affects bile acid metabolic process, in Liver (PMID 37027337)
- [the compound affects bile acid metabolic process] which results in decreased abundance of Bile Acids and Salts, in Liver (PMID 37027337)
- the compound affects cholesterol metabolic process, in Liver (PMID 37027337)
- [the compound affects cholesterol metabolic process] which results in increased abundance of Cholesterol, in Liver (PMID 37027337)
- the compound results in increased detection of oxidative stress, in Liver (PMID 37027337)
- the compound results in increased detection of oxidative stress, in Intestines (PMID 37027337)
- [the compound results in increased detection of oxidative stress] which results in increased abundance of Malondialdehyde, in Liver (PMID 37027337)
- [the compound results in increased detection of oxidative stress] which results in increased abundance of Malondialdehyde, in Intestines (PMID 37027337)
- [the compound results in increased detection of oxidative stress] which results in increased abundance of Reactive Oxygen Species, in Liver (PMID 37027337)
- the compound affects fatty acid metabolic process, in Liver (PMID 37027337)
- [the compound affects fatty acid metabolic process] which results in decreased abundance of Fatty Acids, Nonesterified, in Liver (PMID 37027337)
- the compound results in decreased lipase activity, in Liver (PMID 37027337)
- the compound results in increased lipid droplet formation, in Liver (PMID 37027337)
- the compound affects lipopolysaccharide metabolic process, in Serum (PMID 37027337)
- [the compound affects lipopolysaccharide metabolic process] which results in increased abundance of Lipopolysaccharides, in Serum (PMID 37027337)
- the compound results in decreased superoxide dismutase activity, in Liver (PMID 37027337)
- the compound affects triglyceride metabolic process, in Liver (PMID 37027337)
- [the compound affects triglyceride metabolic process] which results in increased abundance of Triglycerides, in Liver (PMID 37027337)

Compound: Oxytetracycline (MeSH D010118)
